Utilization of other pentoses and hexoses

Organism: Bacillus subtilis 168
Source: SubtiWiki functional category

Parent categories: Metabolism > Carbon metabolism > Utilization of specific carbon sources

Genes and their functions:
- ydaE (BSU_04200): survival of ethanol stress and low temperatures
   product: lyxose isomerase
   reaction: D-lyxose => D-xylulose (according to UniProt)
